Oestrogen signalling pathways
Of Oestrogens and Sperm: A Review of the Roles of Oestrogens and Oestrogen Receptors in Male Reproduction. Pavla Dostalova, et al. Int J Mol Sci. 2017 May;18(5):904. PMC5454817, F1

Oestrogen signalling pathways. Genomic pathway (white boxes): E2–ER binding leads to the activation of the relevant receptors, formation of homo- or hetero-dimers, binding to ERE (oestrogen response element) in the promotor sequence of a target gene and regulation of its transcription. Alternatively, E2-ER can bind to other transcription factors such as AP-1, Sp-1 or NF-κB, through which they indirectly regulate the expression of the target gene. Non-genomic pathway (blue boxes): E2 binds to receptors localised in the membrane (GPER) or its proximity (ERα, ERβ), which results in rapid cellular responses such as activation of protein kinases, regulation of ion channels or production of second messengers. Both pathways play an important role in oestrogen-mediated events in the testis, and the non-genomic one also in sperm; the known E2 effects are listed on the right-hand side of the diagram.
